Reaction: 3-geranyl-3-[(Z)-2-isocyanoethenyl]-1H-indole cyclase (12-epi-hapalindole U-forming)
KEGG reaction R12005

[Equation]
3-Geranyl-3-[(Z)-2-isocyanoethenyl]-1H-indole <=> 12-epi-Hapalindole U

[Compounds]
  3-Geranyl-3-[(Z)-2-isocyanoethenyl]-1H-indole (C21837, C21H24N2)
  12-epi-Hapalindole U (C21839)

[Enzymes]
  12-epi-hapalindole U synthase (EC 5.5.1.32)
